Local regulatory proteins that mediate some of the actions of TGFB in human myometrium and leiomyoma
Growth factors and myometrium: biological effects in uterine fibroid and possible clinical implications. Pasquapina Ciarmela, et al. Hum Reprod Update. 2011 Nov;17(6):772-790. PMC3191937, F3

Local regulatory proteins that mediate some of the actions of TGF-β in human myometrium and leiomyoma. TGF-β acts through MAPK/ERK/Smad pathway, regulates the expression of different genes and thereby modulates different actions (in the squares) that may contribute to the leiomyoma formation.

Possible Homo sapiens genes, matched automatically to the figure's text: CCN2, RUNX1, RUNX2
